Ligand: Cd226
Organism: Mus musculus
Protein name: CD226 antigen

Receptors in cell-cell communication lists:
- Nectin2 (Nectin-2): listed by Baccin 2020, NicheNet v1, OmniPath ligrecextra; predicted; membrane ligand; curators' verdict: correct; PMID 12913096, 15039383, 21982860, 15607800, 24440149, 30759143, 15536144
- Pvr: listed by Baccin 2020, ConnectomeDB2025, NicheNet v1; inferred from the human pair; predicted; membrane ligand; curators' verdict: correct; PMID 15607800
- Itgal+Itgb2: listed by Baccin 2020; membrane ligand; curators' verdict: correct
- Itgb2 (Integrin beta-2): listed by NicheNet v1; predicted
- Tigit (T-cell immunoreceptor with Ig and ITIM domains): listed by NicheNet v1; predicted